# MAZ (MYC associated zinc finger protein)

Organism: Oryctolagus cuniculus
Source: PhosphoSitePlus regulatory sites

Modified sites with a known effect (2):
- S187 phosphorylation: ALEKKRKsKGPYICA | function: protein conformation; activity, inhibited | process: transcription, inhibited | other binding: DNA (disrupted) | PMID 12697757
- T386 phosphorylation: KDRLRAHtVRHEEKV | function: activity, induced; protein conformation | process: transcription, induced | other binding: DNA (induced) | PMID 12697757

Protein type: C2H2-type zinc finger protein; RNA-binding; Transcription factor
UniProt: O97600
